Published model iRS1563: Ether lipid metabolism
Organism: Zea mays
11 reactions and 13 genes.
The model file names no subsystems; reactions are grouped by the subsystem or pathway that their identifiers have in BiGG, VMH, KEGG or MetaCyc, so a group may be only a fragment of its pathway.

- H2O + 1-(1-Alkenyl)-sn-glycero-3-phosphoethanolamine <=> Aldehyde + sn-glycero-3-Phosphoethanolamine in the cytoplasm. 1-(1-Alkenyl)-sn-glycero-3-phosphoethanolamine aldehydohydrolase, encoded by LOC100273486 [GRMZM2G344476].
- NADPH + H+ + O-Alkylglycerone phosphate => NADP+ + 1-Alkyl-sn-glycero-3-phosphate in the cytoplasm. rxn06663, encoded by LOC100502545 [GRMZM2G102550].
- Acyl-CoA + 1-Alkyl-sn-glycero-3-phosphate => CoA + 2-Acyl-1-alkyl-sn-glycero-3-phosphate in the cytoplasm. Acetyl-CoA:1-alkyl-sn-glycero-3-phosphate 2-O-acetyltransferase, encoded by LOC100283007 [GRMZM2G105644].
- H2O + 2-Acyl-1-alkyl-sn-glycero-3-phosphate <=> Orthophosphate + 1-Alkyl-2-acylglycerol in the cytoplasm. 1-Alkyl-2-acyl-sn-glycero-3-phosphate phosphohydrolase, encoded by LOC100274529 [GRMZM2G164141].
- CDP-ethanolamine + 1-Alkyl-2-acylglycerol => CMP + 1-Alkyl-2-acylglycerophosphoethanolamine in the cytoplasm. CDPethanolamine:1-alkyl-2-acylglycerol ethanolaminephosphotransferase, encoded by LOC103638170 [GRMZM2G393146].
- H2O + O-1-Alk-1-enyl-2-acyl-sn-glycero-3-phosphoethanolamine <=> H+ + Ethanolamine phosphate + 1-Alkenyl-2-acylglycerol in the mitochondrion. Plasmenylethanolamine ethanolamine phosphohydrolase, encoded by LOC100381923 [GRMZM2G178958].
- CMP + H+ + O-1-Alk-1-enyl-2-acyl-sn-glycero-3-phosphoethanolamine <=> CDP-ethanolamine + 1-Alkenyl-2-acylglycerol in the cytoplasm. rxn07261, encoded by LOC101202729 [GRMZM2G090068] or LOC100191772 [GRMZM2G320099].
- H2O + O-1-Alk-1-enyl-2-acyl-sn-glycero-3-phosphoethanolamine => H+ + Ethanolamine + 2-Acyl-1-(1-alkenyl)-sn-glycero-3-phosphate in the cytoplasm. rxn07262, encoded by GRMZM2G058659.
- Choline + O-1-Alk-1-enyl-2-acyl-sn-glycero-3-phosphoethanolamine <=> Ethanolamine + Plasmenylcholine in the cytoplasm. rxn07263, encoded by GRMZM2G062056.
- H2O + 1-(1-Alkenyl)-sn-glycero-3-phosphoethanolamine <=> H+ + Ethanolamine + 1-(1-Alkenyl)-sn-glycero-3-phosphate in the cytoplasm. 1-(1-Alkenyl)-sn-glycero-3-phosphoethanolamine ethanolaminehydrolase, encoded by LOC100283590 [GRMZM2G007489] or LOC100191192 [GRMZM2G143955] or LOC100273486 [GRMZM2G344476].
- Acyl-CoA + 1-(1-Alkenyl)-sn-glycero-3-phosphate <=> CoA + 2-Acyl-1-(1-alkenyl)-sn-glycero-3-phosphate in the cytoplasm. rxn07259, encoded by LOC103646265 [GRMZM2G075145].